Components of the insulin/IGF axis
Insulin-Like Growth Factor (IGF) Pathway Targeting in Cancer: Role of the IGF Axis and Opportunities for Future Combination Studies. Aaron Simpson, et al. Target Oncol. 2017;12(5):571-597. PMC5610669, F1

Components of the insulin/IGF axis. The IGF axis consists of ligands (insulin, IGF-1, and IGF-2), receptors (INSR, IGF-1R, IGF-2R, and IGF-1R/INSR hybrid receptors), IGFBPs 1 to 7, and IGFBP proteases. The IGF ligands bind their receptors and binding proteins with high affinity. IGFBPs bind tightly to IGF ligands, influencing binding to their receptors; IGFBP proteases cleave the IGFBPs into fragments with lower affinity for the IGF ligands, thereby increasing free IGF-1 and IGF-2 bioavailability. IGF-1/IGF-2 and insulin can cross-bind to each other’s receptor, albeit with much weaker affinity than that for the preferred ligand. Activation of the INSR-B isoform regulates glucose metabolism, while activation of IGF-1R, INSR-A, and IGF-1R/INSR hybrid receptors promotes cellular growth, proliferation, survival, and metastasis. IGF-2R is an unrelated monomeric receptor that acts as a scavenger for circulating IGF-2 [, , ]. IGF-1/−2 insulin-like growth factor ligand 1/2, IGFBP IGF binding protein, IGF-1R/IGF-2R type 1/type 2 IGF receptor, INSR insulin receptor

Text mining of the figure suggests these Homo sapiens genes: IGF1, IGF2, IGF1R, IGF2R
